Reaction: biotin:CoA ligase (AMP-forming)
KEGG reaction R01074
Also called: biotin:apo-[carboxylase] ligase (AMP-forming); ATP:biotin adenylyltransferase

Equation
ATP + Biotin <=> Diphosphate + Biotinyl-5'-AMP

Compounds
* ATP (C00002, C10H16N5O13P3)
* Diphosphate (C00013, H4P2O7)
* Biotin (C00120, C10H16N2O3S)
* Biotinyl-5'-AMP (C05921, C20H28N7O9PS)

Substrate-product pairs
* Biotin / Biotinyl-5'-AMP (RC00043)

Pathways
* Biotin metabolism (map00780)
* Metabolic pathways (map01100)

Enzymes
* biotin---CoA ligase (EC 6.2.1.11)
* biotin---[propionyl-CoA-carboxylase (ATP-hydrolysing)] ligase (EC 6.3.4.10)
* biotin---[methylcrotonoyl-CoA-carboxylase] ligase (EC 6.3.4.11)
* biotin---[biotin carboxyl-carrier protein] ligase (EC 6.3.4.15)
* biotin---[methylmalonyl-CoA-carboxytransferase] ligase (EC 6.3.4.9)

Orthologs
* biotin---protein ligase (HLCS, K01942): human HLCS; budding yeast BPL1; Arabidopsis HCS2, HCS1
* biotin---[acetyl-CoA-carboxylase] ligase / type III pantothenate kinase (birA-coaX, K01947)
* BirA family transcriptional regulator, biotin operon repressor / biotin---[acetyl-CoA-carboxylase] ligase (birA, K03524): E. coli birA

Comment
* the first step of two-step reaction (R01075, R04562, R04563, R04582 or R04604)
* subsequently R05145 or R03762

Cross-references
* RHEA: 31118
